EC 3.4.23.15: renin (BRENDA) (part 4 of 9)
Reaction: cleavage of Leu-/- bond in angiotensinogen to generate angiotensin I

Inhibitors (-) (continued):
- aliskiren (study on long-term safety, tolerability, and antihypertensive efficacy on Japanese patients with mild to moderate essential hypertension. Aliskiren alone or in combination with a diuretic or a calcium channel blocker is well tolerated. The incidence of suspected study-related adverse events was 25.3%. The overall responder efficacy was 73.3% at the endpoint. A clinically meaningful reduction of 17.6/12.8 m Hg from baseline was achieved in the mean sitting blood pressure at the endpoint); Homo sapiens [Kushiro 2009]
- aliskiren (targets the renin enzyme directly); Homo sapiens [Duesing 2009]
- aliskiren (treatment of Watanabe heritable hyperlipidemic rabbits with aliskiren or aliskiren plus valsartan leads to greater increases in plasma nitric oxide concentration in response to intra-aortic acetylcholine infusion than in control. Aliskiren plus valsartan treatment increases acetylcholine-induced nitric oxide by 6.2 nmol/l, which is significantly higher than with either aliskiren or valsartan alone. Vascular superoxide and peroxynitrite levels are both significantly higher in controls and significantly lower in the aliskiren plus valsartan group than in the aliskiren or valsartan group); Oryctolagus cuniculus [Imanishi 2008]
- aliskiren (treatment of transgenic Ren2 rat results in systemic insulin resistance with decreased skeletal muscle insulin metabolic signaling and glucose uptake. Effects are associated with increased angiotensin II, mineralocorticoid receptor, angiotensin type I receptor, oxidative stress, and reduced tyrosine insulin receptor substrate phosphorylation, protein kinase B/(Akt) phosphorylation and GLUT-4 immunostaining); Mus musculus [Lastra 2009]
- aliskiren (treatment of young heterozygous male Ren2 and age-matched control rats with renin inhibitor aliskiren leads to significantly increased blood pressure, NADPH oxidase activity and subunit immunostaining, 3-nitrotyrosine, perivascular fibrosis, mitochondrial content and markers of activity in Ren2 rats); Mus musculus [Whaley-Connell 2008]
- aliskiren the renin inhibitor prevents atherosclerosis progression; Mus musculus [Nussberger 2008]
- BILA 2157 BS; Homo sapiens [Israili 2010]
- Bromoisocaproyl peptides; Homo sapiens, Mus musculus, Sus scrofa [Slater 1981a]
- BW 633C; Homo sapiens [Israili 2010]
- BW-175; Homo sapiens [Israili 2010]
- CGP 29287; Homo sapiens [Israili 2010]
- CGP 38560A; Homo sapiens [Israili 2010]
- CGP 44099; Homo sapiens [Israili 2010]
- CGP 60536; Homo sapiens [Israili 2010]
- CGP 60536 automated quantitative determination of the inhibitor by high-performance liquid chromatography; Homo sapiens [Lefevre 2000]
- CGP-29,287; Homo sapiens [Israili 2010]
- CGP-44099A; Homo sapiens [Israili 2010]
- CGP38560A; Homo sapiens [Staessen 2006]
- CH-66; Mus musculus [Dealwis 1994]
- chikusetsusaponin IV; Homo sapiens [Takahashi 2010]
- chitooligosaccharide (chitooligosaccharides are competitive inhibitors of renin. Chitololigosaccharides from 90% deacetylated chitosan and with molecular weight of 1000-5000 Da exhibit the highest activity with IC50 value of 0.51 mg/ml and Km value of 0.28 mg/ml. Chitooligosaccharides from 90% deacetylated chitosan and with molecular weight below 1000 Da show an IC50 value of 0.59 mg/ml. Main binding sites of chitooligosaccharides are not S3-S1 pockets of renin. Interactions could be formed by the hydrogen bonding and/or the electrostatic interaction between the positively charged amide group at C2 postition and the carboxylates of the catalytic resiudues); Homo sapiens [Park 2008]
- CI 992; Homo sapiens [Israili 2010]
- CI-992; Homo sapiens [Israili 2010]
- ciprokiren (Ro 44-9375); Homo sapiens [Israili 2010]
- cod protein hydrolysate (non-competitive inhibition, 43% renin-inhibitory activity at 1 mg/ml); Homo sapiens [Girgih 2015]
- cod protein hydrolysate fraction CF3 (non-competitive inhibition, 63% renin-inhibitory activity at 1 mg/ml); Homo sapiens [Girgih 2015]
- CP 71362; Homo sapiens [Israili 2010]
- CP 81282; Homo sapiens [Israili 2010]
- CP-72,647; Homo sapiens [Israili 2010]
- CP-80,794; Homo sapiens [Israili 2010]
- CP-81,198; Homo sapiens [Israili 2010]
- CP-81,282; Homo sapiens [Israili 2010]
- cyclothiazomycin; Homo sapiens [Israili 2010]
- decanoyl acetal sodium sulfite (IC50: 0.273 mM); Homo sapiens [Yuan 2006]
- diazoacetyl methyl ester derivatives of glycine, norleucine, leucine (in presence of Cu2+); Mus musculus [Slater 1981a]
- diisopropylfluorophosphate (gamma-renin only); Mus musculus [Poe 1983]
- ditekren (U 71038); Homo sapiens [Israili 2010]
- dodecanoyl acetal sodium sulfite (IC50: 0.195 mM); Homo sapiens [Yuan 2006]
- EMD 51921; Homo sapiens [Israili 2010]
- EMD 52297; Homo sapiens [Israili 2010]
- EMD 56133; Homo sapiens [Israili 2010]
- EMD 58265; Homo sapiens [Israili 2010]
- enalkiren; Homo sapiens [Staessen 2006]
- enalkiren (A 64662); Homo sapiens [Israili 2010]
- ES 1005; Homo sapiens [Israili 2010]
- ES 6864; Homo sapiens [Israili 2010]
- ES-8891; Homo sapiens [Israili 2010]
- ethyl [(4S)-4-(3-chlorophenyl)-4-[(3R)-1-[[(2S)-1-cyclohexyl-3-(methylamino)propan-2-yl]carbamoyl]piperidin-3-yl]-4-hydroxybutyl]carbamate; Homo sapiens [Xu 2010]
- ethyl N-[(2R,4S,5S,7S)-5-amino-4-hydroxy-7-[4-methoxy-3-(3-methoxypropoxy)benzyl]-2,8-dimethylnonanoyl]-beta-alaninate; Callithrix sp., Homo sapiens [Goeschke 2007]
- ethyl N-[(2R,4S,5S,7S)-5-amino-4-hydroxy-7-[4-methoxy-3-(3-methoxypropoxy)benzyl]-2-methylnonanoyl]-beta-alaninate; Homo sapiens [Politi 2009]
- FK906; Homo sapiens [Israili 2010]
- glycyrrhizin; Homo sapiens [Takahashi 2010]
- GR 70982; Homo sapiens [Israili 2010]
- H-141; Homo sapiens [Israili 2010]
- H-142; Homo sapiens [Israili 2010]
- H-142-08; Homo sapiens [Israili 2010]
- H-189; Homo sapiens [Israili 2010]
- H-261; Homo sapiens [Israili 2010]
- H-77; Homo sapiens [Israili 2010]
- H-77-77; Homo sapiens [Israili 2010]
- hexanoyl acetal sodium sulfite; Homo sapiens [Yuan 2006]
- houttuynin (from the volatile oil of Houttuynia cordata); Homo sapiens [Yuan 2006]
- Isoamylamine; Oryctolagus cuniculus [Dworschack 1978]
- Kallikrein; Rattus norvegicus [Shenoy 1997]
- KR1-1314; Homo sapiens [Israili 2010]
- KRI 1177; Homo sapiens [Israili 2010]
- L-Ile-L-Trp (70% inhibition at 3.2 mM); Homo sapiens [Udenigwe 2011]
- L-Leu-L-Trp (37% inhibition at 3.2 mM); Homo sapiens [Udenigwe 2011]
- methyl (2-[(R)-(3-chloro-2-fluorophenyl)[(3R)-1-[[(2S)-1-cyclohexyl-3-(methylamino)propan-2-yl]carbamoyl]piperidin-3-yl]methoxy]ethyl)carbamate; Homo sapiens [Xu 2010]
- methyl (2-[(R)-(3-chloro-5-fluorophenyl)[(3R)-1-[[(2S)-1-cyclohexyl-3-(methylamino)propan-2-yl]carbamoyl]piperidin-3-yl]methoxy]ethyl)carbamate; Homo sapiens [Xu 2010]
- methyl (2-[(R)-(3-chlorophenyl)[(3R)-1-[[(2S)-1-cyclohexyl-3-(ethylamino)propan-2-yl]carbamoyl]piperidin-3-yl]methoxy]ethyl)carbamate; Homo sapiens [Xu 2010]
- methyl (2-[(R)-(3-chlorophenyl)[(3R)-1-[[(2S)-1-cyclohexyl-3-(methylamino)propan-2-yl]carbamoyl]piperidin-3-yl]methoxy]ethyl)carbamate; Homo sapiens [Xu 2010]
- methyl (2-[(R)-(5-chloro-2-fluorophenyl)[(3R)-1-[[(2S)-1-cyclohexyl-3-(methylamino)propan-2-yl]carbamoyl]piperidin-3-yl]methoxy]ethyl)carbamate; Homo sapiens [Xu 2010]
- methyl (5-[[(2S,3S,5R)-2-amino-6-(butylamino)-3-hydroxy-5-methyl-6-oxohexyl](propan-2-yl)carbamoyl]-2-methoxybenzyl)carbamate; Homo sapiens [Yamaguchi 2009]
- methyl 4-([(2R,4S,5S,7S)-5-amino-4-hydroxy-7-[4-methoxy-3-(3-methoxypropoxy)benzyl]-2,8-dimethylnonanoyl]amino)butanoate; Callithrix sp., Homo sapiens [Goeschke 2007]
- methyl [(4S)-4-(3-chlorophenyl)-4-[(3R)-1-[[(2S)-1-cyclohexyl-3-(methylamino)propan-2-yl]carbamoyl]piperidin-3-yl]-4-hydroxybutyl]carbamate; Homo sapiens [Xu 2010]
- methyl [2-(5-[[(2S,3S,5R)-2-amino-6-(butylamino)-3-hydroxy-5-methyl-6-oxohexyl](propan-2-yl)carbamoyl]-2-methoxyphenyl)ethyl]carbamate; Homo sapiens [Yamaguchi 2009]
- methyl [2-[(R)-[(3R)-1-[[(2S)-1-amino-3-cyclohexylpropan-2-yl]carbamoyl]piperidin-3-yl](3-chlorophenyl)methoxy]ethyl]carbamate; Homo sapiens [Xu 2010]
- methyl [2-[(R)-[(3R)-1-[[(2S)-1-amino-3-cyclohexylpropan-2-yl]carbamoyl]piperidin-3-yl](3-fluorophenyl)methoxy]ethyl]carbamate; Homo sapiens [Xu 2010]
- methyl [2-[(R)-[(3R)-1-[[(2S)-1-cyclohexyl-3-(ethylamino)propan-2-yl]carbamoyl]piperidin-3-yl](3-fluorophenyl)methoxy]ethyl]carbamate; Homo sapiens [Xu 2010]
- methyl [2-[(R)-[(3R)-1-[[(2S)-1-cyclohexyl-3-(methylamino)propan-2-yl]carbamoyl]piperidin-3-yl](2,3-difluorophenyl)methoxy]ethyl]carbamate; Homo sapiens [Xu 2010]
- methyl [2-[(R)-[(3R)-1-[[(2S)-1-cyclohexyl-3-(methylamino)propan-2-yl]carbamoyl]piperidin-3-yl](2,5-difluorophenyl)methoxy]ethyl]carbamate; Homo sapiens [Xu 2010]
- methyl [2-[(R)-[(3R)-1-[[(2S)-1-cyclohexyl-3-(methylamino)propan-2-yl]carbamoyl]piperidin-3-yl](3,4-difluorophenyl)methoxy]ethyl]carbamate; Homo sapiens [Xu 2010]
- methyl [2-[(R)-[(3R)-1-[[(2S)-1-cyclohexyl-3-(methylamino)propan-2-yl]carbamoyl]piperidin-3-yl](3,5-difluorophenyl)methoxy]ethyl]carbamate; Homo sapiens [Xu 2010]
- methyl [2-[(R)-[(3R)-1-[[(2S)-1-cyclohexyl-3-(methylamino)propan-2-yl]carbamoyl]piperidin-3-yl](3-fluorophenyl)methoxy]ethyl]carbamate; Homo sapiens [Xu 2010]
- methyl [2-[(R)-[(3R)-1-[[(2S)-1-cyclohexyl-3-(methylamino)propan-2-yl]carbamoyl]piperidin-3-yl](3-methylphenyl)methoxy]ethyl]carbamate; Homo sapiens [Xu 2010]
- methyl [2-[(R)-[(3R)-1-[[(2S)-1-cyclohexyl-3-(methylamino)propan-2-yl]carbamoyl]piperidin-3-yl](phenyl)methoxy]ethyl]carbamate; Homo sapiens [Xu 2010]
- methyl [5-[(2S,4S,5S,7R)-4-amino-8-(butylamino)-2-ethyl-5-hydroxy-7-methyl-8-oxooctyl]-2-methoxyphenoxy]methanesulfinate; Homo sapiens [Politi 2009]
- methyl [5-[(2S,4S,5S,7R)-4-amino-8-(butylamino)-2-ethyl-5-hydroxy-7-methyl-8-oxooctyl]-2-tert-butylphenoxy]acetate; Homo sapiens [Politi 2009]
- methyl [5-[(2S,4S,5S,7R)-4-amino-8-(butylamino)-2-ethyl-5-hydroxy-7-methyl-8-oxooctyl]-2-tert-butylphenoxy]methanesulfinate; Homo sapiens [Politi 2009]
- methyl [5-[(2S,4S,5S,7R)-4-amino-8-(butylamino)-5-hydroxy-7-methyl-2-(1-methylethyl)-8-oxooctyl]-2-methoxyphenoxy]acetate; Callithrix sp., Homo sapiens [Goeschke 2007]
- momordin Ic; Homo sapiens [Takahashi 2010]
- momordin IIc; Homo sapiens [Takahashi 2010]
- monoglucuronyl glycyrrhetic acid; Homo sapiens [Takahashi 2010]
- N-(5-[[acetyl(methyl)amino]methyl]-2-chlorobenzyl)-3-amino-N-cyclopropyl-2-[4-[2-(2,6-dichloro-4-methylphenoxy)ethoxy]benzyl]propanamide; Homo sapiens [Chen 2010]
- N-[(2R,4S,5S,7S)-5-amino-4-hydroxy-7-[4-methoxy-3-(3-methoxypropoxy)benzyl]-2,8-dimethylnonanoyl]-beta-alanine; Callithrix sp., Homo sapiens [Goeschke 2007]
- N-[(2R,4S,5S,7S)-5-amino-4-hydroxy-7-[4-methoxy-3-(3-methoxypropoxy)benzyl]-2-methylnonanoyl]-beta-alanine; Homo sapiens [Politi 2009]
- N-[(2S,3S,5R)-2-amino-6-(butylamino)-3-hydroxy-5-methyl-6-oxohexyl]-3-(3-methoxypropoxy)-4-methyl-N-(propan-2-yl)benzamide; Homo sapiens [Yamaguchi 2009]
- N-[(2S,3S,5R)-2-amino-6-(butylamino)-3-hydroxy-5-methyl-6-oxohexyl]-4-bromo-3-(3-methoxypropoxy)-N-(propan-2-yl)benzamide; Homo sapiens [Yamaguchi 2009]
- N-[(2S,3S,5R)-2-amino-6-(butylamino)-3-hydroxy-5-methyl-6-oxohexyl]-4-ethyl-3-(3-methoxypropoxy)-N-(propan-2-yl)benzamide; Homo sapiens [Yamaguchi 2009]
- N-[(2S,3S,5R)-2-amino-6-(butylamino)-3-hydroxy-5-methyl-6-oxohexyl]-4-ethynyl-3-(3-methoxypropoxy)-N-(propan-2-yl)benzamide; Homo sapiens [Yamaguchi 2009]
- N-[(2S,3S,5R)-2-amino-6-(butylamino)-3-hydroxy-5-methyl-6-oxohexyl]-4-methoxy-3-(3-methoxypropoxy)-N-(propan-2-yl)benzamide; Homo sapiens [Yamaguchi 2009]
- N-[(2S,3S,5R)-2-amino-6-(butylamino)-3-hydroxy-5-methyl-6-oxohexyl]-4-methoxy-3-(4-methoxybutyl)-N-(propan-2-yl)benzamide; Homo sapiens [Yamaguchi 2009]
- N-[(2S,3S,5R)-2-amino-6-(butylamino)-3-hydroxy-5-methyl-6-oxohexyl]-4-methoxy-3-[(1E)-4-methoxybut-1-en-1-yl]-N-(propan-2-yl)benzamide; Homo sapiens [Yamaguchi 2009]
- N-[(2S,3S,5S)-2-amino-5-(butylcarbamoyl)-3-hydroxy-6-methylheptyl]-4-ethyl-3-(3-methoxypropoxy)-N-(propan-2-yl)benzamide; Homo sapiens [Yamaguchi 2009]
- N-[2-([2-amino-6-ethyl-5-[4-(3-methoxypropyl)-2,2-dimethyl-3-oxo-3,4-dihydro-2H-1,4-benzoxazin-6-yl]pyrimidin-4-yl]amino)ethyl]benzamide; Homo sapiens [Sarver 2007]
- N-[2-([2-amino-6-ethyl-5-[4-(3-methoxypropyl)-2,2-dimethyl-3-oxo-3,4-dihydro-2H-1,4-benzoxazin-6-yl]pyrimidin-4-yl]amino)ethyl]naphthalene-2-sulfonamide; Homo sapiens [Sarver 2007]
- N-[2-[6-(2,4-diamino-6-ethylpyrimidin-5-yl)-2,2-dimethyl-3-oxo-2,3-dihydro-4H-1,4-benzoxazin-4-yl]ethyl]acetamide; Homo sapiens [Sarver 2007]
- N-[2-[7-([[(3R,4R)-4-(4-[3-[(2-methoxybenzyl)oxy]propoxy]phenyl)piperidin-3-yl]oxy]methyl)-3,4-dihydroquinolin-1(2H)-yl]ethyl]acetamide; Homo sapiens [Chen 2010]
- N-[2-[7-[[(2R)-1-(4-[3-[(2-methoxybenzyl)oxy]propoxy]phenyl)piperazin-2-yl]methoxy]-3,4-dihydroquinolin-1(2H)-yl]ethyl]acetamide; Homo sapiens [Chen 2010]
- N-acetyl-D-glucosamine-2-epimerase; Homo sapiens [Israili 2010]
- N-alpha-carbobenzoxy-Arg-Arg-Pro-Phe-His-Sta-Ile-His-Nepsilon-butyloxycarbonyl-Lys; Sus scrofa [Seo 1998]
- N-cyclopropyl-7-[4-[3-(2,6-dichloro-4-methylphenoxy)propyl]phenyl]-N-(2,3-dimethylbenzyl)-3,9-diazabicyclo[3.3.1]non-6-ene-6-carboxamide; Homo sapiens [Bezencon 2009, Chen 2010]
- N-cyclopropyl-7-[4-[3-(2,6-dichloro-4-methylphenoxy)propyl]phenyl]-N-(2,3-dimethylbenzyl)-3,9-diazabicyclo[3.3.1]non-6-ene-6-carboxamide (inhibitor is well absorbed and reduces the blood pressure by about 30 mm Hg at 10 mg/kg in vivo); Rattus norvegicus [Bezencon 2009]
- N-cyclopropyl-N-[[1-(3-methoxypropyl)-1H-indol-3-yl]methyl]morpholine-2-carboxamide; Homo sapiens [Chen 2010]
- octanoyl acetal sodium sulfite; Homo sapiens [Yuan 2006]
- PD 132002; Homo sapiens [Israili 2010]
- PD 133,450; Homo sapiens [Israili 2010]
- PD-129,541; Homo sapiens [Israili 2010]
- pepstatin; Homo sapiens, Mus musculus, Sus scrofa [Slater 1981a, Ito 1979, Evans 1990]
- pepstatin A; Canis lupus familiaris [Bukhtiyarov 2007]
- pepstatin A (SR 42128); Homo sapiens [Israili 2010]
- pepstatin A (almost complete inhibition at 0.01 mM); Echis ocellatus [Wilkinson 2017]
- Phenylethylamine; Oryctolagus cuniculus [Dworschack 1978]
- Pro-Arg-Tyr (mixed-type inhibition); Homo sapiens [Fu 2017]
- R-PEP-27; Homo sapiens [Israili 2010]
- remikiren; Homo sapiens [Staessen 2006]
- remikiren (RO 42-5892); Homo sapiens [Israili 2010, Tice 2009, Chen 2010]
- renin inhibitory peptide; Homo sapiens [Israili 2010]
- Renin-binding protein from hog kidney; Sus scrofa [Ueno 1981]
- Ro 42-5892; Homo sapiens [Mathews 1996, Israili 2010]
- S-2864; Homo sapiens [Israili 2010]
- SC 46944; Homo sapiens [Israili 2010]
- SC 56525; Homo sapiens [Israili 2010]
- soyasaponin I; Homo sapiens [Takahashi 2010]
- soyasaponin I (i.e. soybean renin inhibitor. Significant inhibition of recombinant renin, partially noncompetitive); Homo sapiens [Takahashi 2008]
- soyasaponin II; Homo sapiens [Takahashi 2010]
- SQ 32970; Homo sapiens [Israili 2010]
- SQ 33800; Homo sapiens [Israili 2010]
- SR 42128; Canis lupus familiaris [Bukhtiyarov 2007]
- SR 43845; Homo sapiens [Israili 2010]
- terlakiren (CP 80794); Homo sapiens [Israili 2010]
- tert-butyl [(3S,5S,6S,8S)-8-(butylcarbamoyl)-6-hydroxy-3-(4-methoxybenzyl)-2,9-dimethyldecan-5-yl]carbamate (potent low nanomolar inhibitor of renin); Homo sapiens [Hanessian 2010]
- tetradecanoyl acetal sodium sulfite (complex formation with the enzyme, mixed inhibition type, IC50: 0.044 mM); Homo sapiens [Yuan 2006]
- tetrahydro-2H-pyran-4-yl cyclopropyl[[(3S,4S)-4-[(2R)-2-[4-methoxy-3-(3-methoxypropoxy)benzyl]-3-methylbutyl]pyrrolidin-3-yl]methyl]carbamate; Homo sapiens [Chen 2010]
- transition state analogues; Homo sapiens [Tong 1995]
- transition state analogues (angiotensinogen modified in P1 or P1' position by e.g. statine, statine-derivatives, keto-groups, hydroxyethylene; in vivo effect); Homo sapiens [Leckie 1985a]
- transition state analogues (regulation of blood pressure); Canis lupus familiaris, Equus caballus, Homo sapiens, Rattus norvegicus [Tree 1984]
- transition state analogues energy calculation for transition state complex; Homo sapiens [Hemmings 1985]
- transition state analogues in vivo effect; Homo sapiens [Leckie 1985b]
- transition state analogues reduced analogous, keto- or hydroxyisosteres; Homo sapiens [Szelke 1985]
- Trp-Gly (mixed-type inhibition); Homo sapiens [Fu 2017]
- U-62168E; Homo sapiens [Epps 1990]
- U-71909E; Homo sapiens [Epps 1990]
- U-72407E; Homo sapiens [Epps 1990]
- U-72408E; Homo sapiens [Epps 1990]
- U-72409E; Homo sapiens [Epps 1990]
- U-73777E; Homo sapiens [Epps 1990]
- U-76780E; Homo sapiens [Epps 1990]
- U-77451E; Homo sapiens [Epps 1990]
- U-77455E; Homo sapiens [Epps 1990]
- U-77646E; Homo sapiens [Epps 1990]
- U-77647E; Homo sapiens [Epps 1990]
- U-80215E; Homo sapiens [Epps 1990]
- U-80631E; Homo sapiens [Epps 1990]
- YM-21095; Homo sapiens [Israili 2010]
- YM-26365; Homo sapiens [Israili 2010]
- YY (dipeptide derived from royal jelly proteins. YY inhibits the renin activity only at acidic pH values below 8.0); Homo sapiens [Sultana 2009]
- zankiren; Homo sapiens [Staessen 2006]
- zankiren (A 72517); Homo sapiens [Israili 2010]

Ki:
- inhibition kinetics; Homo sapiens [Yuan 2006]
- 0.00000018 mM for methyl [(4S)-4-(3-chlorophenyl)-4-[(3R)-1-[[(2S)-1-cyclohexyl-3-(methylamino)propan-2-yl]carbamoyl]piperidin-3-yl]-4-hydroxybutyl]carbamate (50 mM BES buffer, 150 mM NaCl, 0.25 mg/ml bovine serum albumin, pH 7.0, at 25°C); Homo sapiens [Xu 2010]
- 0.00000023 mM for methyl [2-[(R)-[(3R)-1-[[(2S)-1-cyclohexyl-3-(methylamino)propan-2-yl]carbamoyl]piperidin-3-yl](3,5-difluorophenyl)methoxy]ethyl]carbamate (50 mM BES buffer, 150 mM NaCl, 0.25 mg/ml bovine serum albumin, pH 7.0, at 25°C); Homo sapiens [Xu 2010]
- 0.00000047 mM for (3R)-3-[(1S)-1-(3-chlorophenyl)-1-hydroxy-5-methoxypentyl]-N-[(2S)-1-cyclohexyl-3-(methylamino)propan-2-yl]piperidine-1-carboxamide (50 mM BES buffer, 150 mM NaCl, 0.25 mg/ml bovine serum albumin, pH 7.0, at 25°C); Homo sapiens [Xu 2010]
- 0.00000047 mM for methyl [2-[(R)-[(3R)-1-[[(2S)-1-cyclohexyl-3-(methylamino)propan-2-yl]carbamoyl]piperidin-3-yl](3-methylphenyl)methoxy]ethyl]carbamate (50 mM BES buffer, 150 mM NaCl, 0.25 mg/ml bovine serum albumin, pH 7.0, at 25°C); Homo sapiens [Xu 2010]
- 0.00000048 mM for methyl (2-[(R)-(3-chlorophenyl)[(3R)-1-[[(2S)-1-cyclohexyl-3-(methylamino)propan-2-yl]carbamoyl]piperidin-3-yl]methoxy]ethyl)carbamate (50 mM BES buffer, 150 mM NaCl, 0.25 mg/ml bovine serum albumin, pH 7.0, at 25°C); Homo sapiens [Xu 2010]
- 0.00000048 mM for methyl [2-[(R)-[(3R)-1-[[(2S)-1-amino-3-cyclohexylpropan-2-yl]carbamoyl]piperidin-3-yl](3-chlorophenyl)methoxy]ethyl]carbamate (50 mM BES buffer, 150 mM NaCl, 0.25 mg/ml bovine serum albumin, pH 7.0, at 25°C); Homo sapiens [Xu 2010]
- 0.00000053 mM for methyl (2-[(R)-(3-chloro-5-fluorophenyl)[(3R)-1-[[(2S)-1-cyclohexyl-3-(methylamino)propan-2-yl]carbamoyl]piperidin-3-yl]methoxy]ethyl)carbamate (50 mM BES buffer, 150 mM NaCl, 0.25 mg/ml bovine serum albumin, pH 7.0, at 25°C); Homo sapiens [Xu 2010]
- 0.00000058 mM for methyl [2-[(R)-[(3R)-1-[[(2S)-1-amino-3-cyclohexylpropan-2-yl]carbamoyl]piperidin-3-yl](3-fluorophenyl)methoxy]ethyl]carbamate (50 mM BES buffer, 150 mM NaCl, 0.25 mg/ml bovine serum albumin, pH 7.0, at 25°C); Homo sapiens [Xu 2010]
- 0.00000059 mM for methyl [2-[(R)-[(3R)-1-[[(2S)-1-cyclohexyl-3-(methylamino)propan-2-yl]carbamoyl]piperidin-3-yl](3-fluorophenyl)methoxy]ethyl]carbamate (50 mM BES buffer, 150 mM NaCl, 0.25 mg/ml bovine serum albumin, pH 7.0, at 25°C); Homo sapiens [Xu 2010]
- 0.00000061 mM for methyl (2-[(R)-(3-chloro-2-fluorophenyl)[(3R)-1-[[(2S)-1-cyclohexyl-3-(methylamino)propan-2-yl]carbamoyl]piperidin-3-yl]methoxy]ethyl)carbamate (50 mM BES buffer, 150 mM NaCl, 0.25 mg/ml bovine serum albumin, pH 7.0, at 25°C); Homo sapiens [Xu 2010]
- 0.00000062 mM for methyl (2-[(R)-(5-chloro-2-fluorophenyl)[(3R)-1-[[(2S)-1-cyclohexyl-3-(methylamino)propan-2-yl]carbamoyl]piperidin-3-yl]methoxy]ethyl)carbamate (50 mM BES buffer, 150 mM NaCl, 0.25 mg/ml bovine serum albumin, pH 7.0, at 25°C); Homo sapiens [Xu 2010]
- 0.00000062 mM for methyl [2-[(R)-[(3R)-1-[[(2S)-1-cyclohexyl-3-(methylamino)propan-2-yl]carbamoyl]piperidin-3-yl](2,5-difluorophenyl)methoxy]ethyl]carbamate (50 mM BES buffer, 150 mM NaCl, 0.25 mg/ml bovine serum albumin, pH 7.0, at 25°C); Homo sapiens [Xu 2010]
- 0.00000087 mM for methyl (2-[(R)-(3-chlorophenyl)[(3R)-1-[[(2S)-1-cyclohexyl-3-(ethylamino)propan-2-yl]carbamoyl]piperidin-3-yl]methoxy]ethyl)carbamate (50 mM BES buffer, 150 mM NaCl, 0.25 mg/ml bovine serum albumin, pH 7.0, at 25°C); Homo sapiens [Xu 2010]
- 0.00000117 mM for methyl [2-[(R)-[(3R)-1-[[(2S)-1-cyclohexyl-3-(methylamino)propan-2-yl]carbamoyl]piperidin-3-yl](phenyl)methoxy]ethyl]carbamate (50 mM BES buffer, 150 mM NaCl, 0.25 mg/ml bovine serum albumin, pH 7.0, at 25°C); Homo sapiens [Xu 2010]
- 0.0000013 mM for (3R)-3-[(1S)-4-(acetylamino)-1-(3-chlorophenyl)-1-hydroxybutyl]-N-[(2S)-1-cyclohexyl-3-(methylamino)propan-2-yl]piperidine-1-carboxamide (50 mM BES buffer, 150 mM NaCl, 0.25 mg/ml bovine serum albumin, pH 7.0, at 25°C); Homo sapiens [Xu 2010]
- 0.0000015 mM for (3R)-3-[(1S)-1-(3-chlorophenyl)-1-hydroxy-4-(propanoylamino)butyl]-N-[(2S)-1-cyclohexyl-3-(methylamino)propan-2-yl]piperidine-1-carboxamide (50 mM BES buffer, 150 mM NaCl, 0.25 mg/ml bovine serum albumin, pH 7.0, at 25°C); Homo sapiens [Xu 2010]
- 0.0000017 mM for methyl [2-[(R)-[(3R)-1-[[(2S)-1-cyclohexyl-3-(methylamino)propan-2-yl]carbamoyl]piperidin-3-yl](2,3-difluorophenyl)methoxy]ethyl]carbamate (50 mM BES buffer, 150 mM NaCl, 0.25 mg/ml bovine serum albumin, pH 7.0, at 25°C); Homo sapiens [Xu 2010]
- 0.0000021 mM for methyl [2-[(R)-[(3R)-1-[[(2S)-1-cyclohexyl-3-(ethylamino)propan-2-yl]carbamoyl]piperidin-3-yl](3-fluorophenyl)methoxy]ethyl]carbamate (50 mM BES buffer, 150 mM NaCl, 0.25 mg/ml bovine serum albumin, pH 7.0, at 25°C); Homo sapiens [Xu 2010]
- 0.0000025 mM for methyl [2-[(R)-[(3R)-1-[[(2S)-1-cyclohexyl-3-(methylamino)propan-2-yl]carbamoyl]piperidin-3-yl](3,4-difluorophenyl)methoxy]ethyl]carbamate (50 mM BES buffer, 150 mM NaCl, 0.25 mg/ml bovine serum albumin, pH 7.0, at 25°C); Homo sapiens [Xu 2010]
- 0.000014 mM for ethyl [(4S)-4-(3-chlorophenyl)-4-[(3R)-1-[[(2S)-1-cyclohexyl-3-(methylamino)propan-2-yl]carbamoyl]piperidin-3-yl]-4-hydroxybutyl]carbamate (50 mM BES buffer, 150 mM NaCl, 0.25 mg/ml bovine serum albumin, pH 7.0, at 25°C); Homo sapiens [Xu 2010]
- 0.000017 mM for (3R)-3-[(1S)-1-(3-chlorophenyl)-4-[(cyclopropylcarbonyl)amino]-1-hydroxybutyl]-N-[(2S)-1-cyclohexyl-3-(methylamino)propan-2-yl]piperidine-1-carboxamide (50 mM BES buffer, 150 mM NaCl, 0.25 mg/ml bovine serum albumin, pH 7.0, at 25°C); Homo sapiens [Xu 2010]
- 0.000021 mM for (3R)-3-[(1S)-1-(3-chlorophenyl)-1,5-dihydroxypentyl]-N-[(2S)-1-cyclohexyl-3-(methylamino)propan-2-yl]piperidine-1-carboxamide (50 mM BES buffer, 150 mM NaCl, 0.25 mg/ml bovine serum albumin, pH 7.0, at 25°C); Homo sapiens [Xu 2010]
- 0.000031 mM for (3R)-3-[(1S)-4-(carbamoylamino)-1-(3-chlorophenyl)-1-hydroxybutyl]-N-[(2S)-1-cyclohexyl-3-(methylamino)propan-2-yl]piperidine-1-carboxamide (50 mM BES buffer, 150 mM NaCl, 0.25 mg/ml bovine serum albumin, pH 7.0, at 25°C); Homo sapiens [Xu 2010]
- 0.00004 mM for (3R)-N-[(2S)-1-cyclohexyl-3-(methylamino)propan-2-yl]-3-[(R)-(3-ethoxypropoxy)(phenyl)methyl]piperidine-1-carboxamide (50 mM BES buffer, 150 mM NaCl, 0.25 mg/ml bovine serum albumin, pH 7.0, at 25°C); Homo sapiens [Xu 2010]
- 0.000046 mM for (3R)-3-[(1S)-1-(3-chlorophenyl)-1-hydroxy-4-(sulfamoylamino)butyl]-N-[(2S)-1-cyclohexyl-3-(methylamino)propan-2-yl]piperidine-1-carboxamide (50 mM BES buffer, 150 mM NaCl, 0.25 mg/ml bovine serum albumin, pH 7.0, at 25°C); Homo sapiens [Xu 2010]
- 0.000046 mM for (3R)-3-[(1S)-1-(3-chlorophenyl)-1-hydroxy-4-[(methylcarbamoyl)amino]butyl]-N-[(2S)-1-cyclohexyl-3-(methylamino)propan-2-yl]piperidine-1-carboxamide (50 mM BES buffer, 150 mM NaCl, 0.25 mg/ml bovine serum albumin, pH 7.0, at 25°C); Homo sapiens [Xu 2010]
- 0.000057 mM for (3R)-3-[(1S)-4-(butanoylamino)-1-(3-chlorophenyl)-1-hydroxybutyl]-N-[(2S)-1-cyclohexyl-3-(methylamino)propan-2-yl]piperidine-1-carboxamide (50 mM BES buffer, 150 mM NaCl, 0.25 mg/ml bovine serum albumin, pH 7.0, at 25°C); Homo sapiens [Xu 2010]
- 0.000177 mM for (3R)-3-[(1S)-1-(3-chlorophenyl)-1-hydroxy-4-[(methylsulfonyl)amino]butyl]-N-[(2S)-1-cyclohexyl-3-(methylamino)propan-2-yl]piperidine-1-carboxamide (50 mM BES buffer, 150 mM NaCl, 0.25 mg/ml bovine serum albumin, pH 7.0, at 25°C); Homo sapiens [Xu 2010]
- 0.00226 mM for (3R)-3-[(1S)-1-(3-chlorophenyl)-4-[(dimethylcarbamoyl)amino]-1-hydroxybutyl]-N-[(2S)-1-cyclohexyl-3-(methylamino)propan-2-yl]piperidine-1-carboxamide (50 mM BES buffer, 150 mM NaCl, 0.25 mg/ml bovine serum albumin, pH 7.0, at 25°C); Homo sapiens [Xu 2010]
- 0.013 mM for Pro-Arg-Tyr (at pH 8.0 and 37°C); Homo sapiens [Fu 2017]
- 0.0375 mM for soyasaponin I (pH 6.5, 37°C); Homo sapiens [Takahashi 2008]
- 0.045 mM for tetradecanoyl acetal sodium sulfite (pH 8.0, 37°C); Homo sapiens [Yuan 2006]
- 0.14 mM for Trp-Gly (at pH 8.0 and 37°C); Homo sapiens [Fu 2017]
- 2.152 mM for cod protein hydrolysate fraction CF3 (at pH 8.0 and 37°C); Homo sapiens [Girgih 2015]
- 3.294 mM for cod protein hydrolysate (at pH 8.0 and 37°C); Homo sapiens [Girgih 2015]
- for chitooligosaccharide (chitooligosaccharides from 90% deacetylated chitosan and with molecular weight of 1000-5000 Da exhibit an Km value of 0.28 mg/ml); Homo sapiens [Park 2008]
- for YY (Ki value is estimated 4.6 micromol per l at pH 6.0); Homo sapiens [Sultana 2009]

References:
[Poe 1983] Poe, M.; Wu, J.K.; Florance, J.R.; Rodkey, J.A.; Bennett, C.D.; Hoogsteen, K. Purification and properties of renin and gamma-renin from the mouse submaxillary gland (1983), J. Biol. Chem., 258, 2209-2216.
[Tong 1995] Tong, L.; Pav, S.; Lamarre, D.; Pilote, L.; LaPlante, S.; Anderson, P.C.; Jung, G. High resolution crystal structure of recombinant human renin in complex with polyhydroxymonoamide inhibitors (1995), J. Mol. Biol., 250, 211-222.
[Dealwis 1994] Dealwis, C.G.; Frazao, C.; Badasso, M.; Cooper, J.B.; Tickle, I.J.; Driessen, H.; Blundell, T.L.; Murakami, K.; Miyazaki, H.; Sueiraz-Diaz, J. X-ray analysis at 2.0 A resolution of mouse submaxillary renin complexed with a dexapeptide inhibitor CH-66, based on the 4-16 fragment of rat angiotensinogen (1994), J. Mol. Biol., 236, 342-360.
[Hemmings 1985] Hemmings, A.M.; Foundling, S.I.; Sibanda, B.L.; Wood, S.P.; Pearl, L.H.; Blundell, T. Energy calculations on aspartic proteinases: Human renin, endotiapepsin and its complex with an angiotensinogen fragment analogue, H-142 (1985), Biochem. Soc. Trans., 13, 1036-1041.
[Leckie 1985a] Leckie, B.J. Human renin inhibitors (1985), Aspartic Proteinases and their Inhibitors, Proc. FEBS Adv. Course, Meeting Date 1984 (Kostka, V. , ed. ), de Gruyter, Berlin, New York, , 443-461.
[Leckie 1985b] Leckie, B.J.; Szelke, M.; Atrash, B.; Beattie, S.R.; Hallett, A.; Jones, D.M.; McIntyre, G.D.; Suerias, J.; Webb, D.J. Human renin inhibitors (1985), Biochem. Soc. Trans., 13, 1029-1032.
[Szelke 1985] Szelke, M. Chemistry of renin inhibitors (1985), Aspartic Proteinases and their Inhibitors, Proc. FEBS Adv. Course, Meeting Date 1984 (Kostka, V. , ed. ), de Gruyter, Berlin, New York, , 421-441.
[Tree 1984] Tree, M.; Brown, J.J.; Leckie, B.J.; Lever, A.F.; Manthem, P.; Morton, J.J.; Robertson, J.I.; Szelke, M.; Webb, D. The renin-angiotensin converting enzyme cascade (1984), Biochem. Soc. Trans., 12, 948-951.
[Slater 1981a] Slater, E.E. Renin (1981), Methods Enzymol., 80, 427-442.
[Ueno 1981] Ueno, N.; Miyazaki, H.; Hirose, S.; Murakami, K. A 56000-dalton renin-binding protein in hog kidney is an endogenous renin inhibitor (1981), J. Biol. Chem., 256, 12023-12027.
[Ito 1979] Ito, T.; Devaux, C.; Gautray, J.P.; Menard, J.; Corvol, P. Physicochemical properties of non-activated and activated renin from human amniotic fluid (1979), Biochim. Biophys. Acta, 569, 202-210.
[Dworschack 1978] Dworschack, R.T.; Printz, M.P. Interaction of kidney renin with aryl-, isoalkyl-, and N-alkyl-substituted sepharose derivatives: Multiplicity of interaction sites (1978), Biochemistry, 17, 2484-2489.
[Evans 1990] Evans, D.B.; Cornette, J.C.; Sawyer, T.K.; Staples, D.J.; De Vaux, A.E.; Sharma, S.K. Substrate specificity and inhibitor structure-activity relationships of recombinant human renin: Implications in the in vivo evaluation of renin inhibitors (1990), Biotechnol. Appl. Biochem., 12, 161-175.
[Mathews 1996] Mathews, S.; Doebli, H.; Pruschy, M.; Bosser, R.; D'Arcy, A.; Oefner, C.; Zulauf, M.; Gentz, R.; Breu, V.; Matile, H.; Schlaeger, J.; Fischli, W. Recombinant human renin produced in different expression systems: Biochemical properties and 3D structure (1996), Protein Expr. Purif., 7, 81-91.
[Shenoy 1997] Shenoy, U.; Cassis, L. Characterization of renin activity in brown adipose tissue (1997), Am. J. Physiol., 272, 989-999.
[Seo 1998] Seo, S.; Landry, D.W.; Oliver, J.A. Renin inhibits the vasorelaxation induced by nitroso albumin (1998), Biochem. Biophys. Res. Commun., 250, 94-98.
[Epps 1990] Epps, D.E.; Cheney, J.; Schostarez, H.; Sawyer, T.K.; Prairie, M.; Krueger, W.C.; Mandel, F. Thermodynamics of the interaction of inhibitors with the binding site of recombinant human renin (1990), J. Med. Chem., 33, 2080-2086.
[Lefevre 2000] Lefevre, G.; Gauron, S. Automated quantitative determination of the new renin inhibitor CGP 60536 by high-performance liquid chromatography (2000), J. Chromatogr. B, 738, 129-136.
[Yuan 2006] Yuan, L.; Wu, J.; Aluko, R.E.; Ye, X. Kinetics of renin inhibition by sodium houttuyfonate analogs (2006), Biosci. Biotechnol. Biochem., 70, 2275-2280.
[Sarver 2007] Sarver, R.W.; Peevers, J.; Cody, W.L.; Ciske, F.L.; Dyer, J.; Emerson, S.D.; Hagadorn, J.C.; Holsworth, D.D.; Jalaie, M.; Kaufman, M.; Mastronardi, M.; McConnell, P.; Powell, N.A.; Quin, J.; Van Huis, C.A.; Zhang, E.; Mochalkin, I. Binding thermodynamics of substituted diaminopyrimidine renin inhibitors (2007), Anal. Biochem., 360, 30-40.
[Nussberger 2008] Nussberger, J.; Aubert, J.F.; Bouzourene, K.; Pellegrin, M.; Hayoz, D.; Mazzolai, L. Renin inhibition by aliskiren prevents atherosclerosis progression: comparison with irbesartan, atenolol, and amlodipine (2008), Hypertension, 51, 1306-1311.
[Bukhtiyarov 2007] Bukhtiyarov, Y.; Zecher, M.; Panemangalore, R.; Wu, Z.; Bruno, J.G.; Yuan, J.; Xu, Z.; Dillard, L.W.; McGeehan, G.M.; Harrison, R.K.; Scott, B.B. Cloning, characterization and site-directed mutagenesis of canine renin (2007), J. Biochem., 142, 671-680.
[Goeschke 2007] Goeschke, R.; Stutz, S.; Rasetti, V.; Cohen, N.C.; Rahuel, J.; Rigollier, P.; Baum, H.P.; Forgiarini, P.; Schnell, C.R.; Wagner, T.; Gruetter, M.G.; Fuhrer, W.; Schilling, W.; Cumin, F.; Wood, J.M.; Maibaum, J. Novel 2,7-dialkyl-substituted 5(S)-amino-4(S)-hydroxy-8-phenyl-octanecarboxamide transition state peptidomimetics are potent and orally active inhibitors of human renin (2007), J. Med. Chem., 50, 4818-4831.
[Staessen 2006] Staessen, J.A.; Li, Y.; Richart, T. Oral renin inhibitors (2006), Lancet, 368, 1449-1456.
[Whaley-Connell 2008] Whaley-Connell, A.; Habibi, J.; Cooper, S.A.; Demarco, V.G.; Hayden, M.R.; Stump, C.S.; Link, D.; Ferrario, C.M.; Sowers, J.R. Effect of renin inhibition and AT1R blockade on myocardial remodeling in the transgenic Ren2 rat (2008), Am. J. Physiol. Endocrinol. Metab., 295, E103-E109.
[Park 2008] Park, P.J.; Ahn, C.B.; Jeon, Y.J.; Je, J.Y. Renin inhibition activity by chitooligosaccharides (2008), Bioorg. Med. Chem. Lett., 18, 2471-2474.
[Takahashi 2008] Takahashi, S.; Hori, K.; Shinbo, M.; Hiwatashi, K.; Gotoh, T.; Yamada, S. Isolation of human renin inhibitor from soybean: soyasaponin I is the novel human renin inhibitor in soybean (2008), Biosci. Biotechnol. Biochem., 72, 3232-3236.
[Lastra 2009] Lastra, G.; Habibi, J.; Whaley-Connell, A.T.; Manrique, C.; Hayden, M.R.; Rehmer, J.; Patel, K.; Ferrario, C.; Sowers, J.R. Direct renin inhibition improves systemic insulin resistance and skeletal muscle glucose transport in a transgenic rodent model of tissue renin overexpression (2009), Endocrinology, 150, 2561-2568.
[Sultana 2009] Sultana, A.; Nabi, A.H.; Biswas, K.B.; Takemoto, M.; Suzuki, F. A peptide YY inhibits the human renin activity in a pH dependent manner (2009), Front. Biosci., 14, 3286-3291.
[Kushiro 2009] Kushiro, T.; Itakura, H.; Abo, Y.; Gotou, H.; Terao, S.; Keefe, D.L. Long-term safety, tolerability, and antihypertensive efficacy of aliskiren, an oral direct renin inhibitor, in Japanese patients with hypertension (2009), Hypertens. Res., 32, 169-175.
[Imanishi 2008] Imanishi, T.; Tsujioka, H.; Ikejima, H.; Kuroi, A.; Takarada, S.; Kitabata, H.; Tanimoto, T.; Muragaki, Y.; Mochizuki, S.; Goto, M.; Yoshida, K.; Akasaka, T. Renin inhibitor aliskiren improves impaired nitric oxide bioavailability and protects against atherosclerotic changes (2008), Hypertension, 52, 563-572.
[Bezencon 2009] Bezencon, O.; Bur, D.; Weller, T.; Richard-Bildstein, S.; Remen, L.; Sifferlen, T.; Corminboeuf, O.; Grisostomi, C.; Boss, C.; Prade, L.; Delahaye, S.; Treiber, A.; Strickner, P.; Binkert, C.; Hess, P.; Steiner, B.; Fischli, W. Design and preparation of potent, nonpeptidic, bioavailable renin inhibitors (dagger) (2009), J. Med. Chem., 52, 3689-3702.
[Israili 2010] Israili, Z.H.; Velasco, M.; Bermudez, V. Direct renin inhibitors as antihypertensive agents (2010), Am. J. Ther., 17, 237-254.
[Takahashi 2010] Takahashi, S.; Hori, K.; Hokari, M.; Gotoh, T.; Sugiyama, T. Inhibition of human renin activity by saponins (2010), Biomed. Res., 31, 155-159.
[Tice 2009] Tice, C.M.; Xu, Z.; Yuan, J.; Simpson, R.D.; Cacatian, S.T.; Flaherty, P.T.; Zhao, W.; Guo, J.; Ishchenko, A.; Singh, S.B.; Wu, Z.; Scott, B.B.; Bukhtiyarov, Y.; Berbaum, J.; Mason, J.; Panemangalore, R.; Cappiello, M.G.; Mueller, D.; Harrison, R.K.; McGeehan, G.M.; Dillard, L.W.; Baldwin, J.J.; Claremon, D.A. Design and optimization of renin inhibitors: Orally bioavailable alkyl amines (2009), Bioorg. Med. Chem. Lett., 19, 3541-3545.
[Yamaguchi 2009] Yamaguchi, Y.; Menear, K.; Cohen, N.C.; Mah, R.; Cumin, F.; Schnell, C.; Wood, J.M.; Maibaum, J. The P1N-isopropyl motif bearing hydroxyethylene dipeptide isostere analogues of aliskiren are in vitro potent inhibitors of the human aspartyl protease renin (2009), Bioorg. Med. Chem. Lett., 19, 4863-4867.
[Chen 2010] Chen, A.; Bayly, C.; Bezencon, O.; Richard-Bildstein, S.; Dube, D.; Dube, L.; Gagne, S.; Gallant, M.; Gaudreault, M.; Grimm, E.; Houle, R.; Lacombe, P.; Laliberte, S.; Levesque, J.F.; Liu, S.; MacDonald, D.; Mackay, B.; Martin, D.; McKay, D.; Powell, D.; Remen, L.; Soisson, S.; Toulmond, S. Design and optimization of a substituted amino propanamide series of renin inhibitors for the treatment of hypertension (2010), Bioorg. Med. Chem. Lett., 20, 2204-2209.
[Xu 2010] Xu, Z.; Cacatian, S.; Yuan, J.; Simpson, R.D.; Jia, L.; Zhao, W.; Tice, C.M.; Flaherty, P.T.; Guo, J.; Ishchenko, A.; Singh, S.B.; Wu, Z.; McKeever, B.M.; Scott, B.B.; Bukhtiyarov, Y.; Berbaum, J.; Mason, J.; Panemangalore, R.; Cappiello, M.G.; Bentley, R.; Doe, C.P.; Harrison, R.K.; McGeehan, G.M.; Dillard, L.W. Optimization of orally bioavailable alkyl amine renin inhibitors (2010), Bioorg. Med. Chem. Lett., 20, 694-699.
[Duesing 2009] Duesing, R.; Sellers, F. ACE inhibitors, angiotensin receptor blockers and direct renin inhibitors in combination: a review of their role after the ONTARGET trial (2009), Curr. Med. Res. Opin., 25, 2287-2301.
[Politi 2009] Politi, A.; Durdagi, S.; Moutevelis-Minakakis, P.; Kokotos, G.; Papadopoulos, M.G.; Mavromoustakos, T. Application of 3D QSAR CoMFA/CoMSIA and in silico docking studies on novel renin inhibitors against cardiovascular diseases (2009), Eur. J. Med. Chem., 44, 3703-3711.
[Hanessian 2010] Hanessian, S.; Guesne, S.; Chenard, E. Total synthesis of "aliskiren": the first renin inhibitor in clinical practice for hypertension (2010), Org. Lett., 12, 1816-1819.
[Udenigwe 2011] Udenigwe, C.; Li, H.; Aluko, R. Quantitative structure-activity relationship modeling of renin-inhibiting dipeptides (2011), Amino Acids, 2011, 1-8.
[Girgih 2015] Girgih, A.T.; Nwachukwu, I.D.; Hasan, F.; Fagbemi, T.N.; Gill, T.; Aluko, R.E. Kinetics of the inhibition of renin and angiotensin I-converting enzyme by cod (Gadus morhua) protein hydrolysates and their antihypertensive effects in spontaneously hypertensive rats (2015), Food Nutr. Res., 59, 29788 .
[Fu 2017] Fu, Y.; Alashi, A.M.; Young, J.F.; Therkildsen, M.; Aluko, R.E. Enzyme inhibition kinetics and molecular interactions of patatin peptides with angiotensin I-converting enzyme and renin (2017), Int. J. Biol. Macromol., 101, 207-213 .
[Wilkinson 2017] Wilkinson, M.C.; Nightingale, D.J.H.; Harrison, R.A.; Wagstaff, S.C. Isolation and characterization of renin-like aspartic-proteases from Echis ocellatus venom (2017), Toxicon, 137, 92-94 .